Pathway: biotin biosynthesis
Organism: Burkholderia pseudomallei (strain 668)

Class: Cofactor biosynthesis

Member: 8-amino-7-oxononanoate synthase, gene bioF (BURPS668_0390), UniProt A3N522, EC 2.3.1.47
  6-carboxyhexanoyl-[ACP] + L-alanine + H(+) = (8S)-8-amino-7-oxononanoate + holo-[ACP] + CO2 [RHEA:42288]
  Cofactors: pyridoxal 5'-phosphate
  Function: Catalyzes the decarboxylative condensation of pimeloyl-[acyl-carrier protein] and L-alanine to produce 8-amino-7-oxononanoate (AON), [acyl-carrier protein], and carbon dioxide.
  Evidence for the pathway: by sequence model

Sub-pathway: biotin from 7,8-diaminononanoate
Step 1 of 2: ATP-dependent dethiobiotin synthetase BioD, gene bioD (BURPS668_0389), UniProt A3N521, EC 6.3.3.3
  (7R,8S)-7,8-diammoniononanoate + CO2 + ATP = (4R,5S)-dethiobiotin + ADP + phosphate + 3 H(+) [RHEA:15805]
  Cofactors: Mg(2+)
  Location: Cytoplasm
  Function: Catalyzes a mechanistically unusual reaction, the ATP-dependent insertion of CO2 between the N7 and N8 nitrogen atoms of 7,8-diaminopelargonic acid (DAPA, also called 7,8-diammoniononanoate) to form a ureido ring.
  Evidence for the pathway: by sequence model
Step 2 of 2: Biotin synthase, gene bioB (BURPS668_0388), UniProt A3N520, EC 2.8.1.6
  (4R,5S)-dethiobiotin + (sulfur carrier)-SH + 2 reduced [2Fe-2S]-[ferredoxin] + 2 S-adenosyl-L-methionine = (sulfur carrier)-H + biotin + 2 5'-deoxyadenosine + 2 L-methionine + 2 oxidized [2Fe-2S]-[ferredoxin] [RHEA:22060]
  Cofactors: [4Fe-4S] cluster, [2Fe-2S] cluster
  Function: Catalyzes the conversion of dethiobiotin (DTB) to biotin by the insertion of a sulfur atom into dethiobiotin via a radical-based mechanism.
  Evidence for the pathway: by sequence model
